Aave_3430 - Comamonadaceae
Comamonadaceae, RegPrecise 3

Regulator family: GntR/MocR
Regulator type: Transcription factor
Genomes: Polaromonas sp. JS666 (2 genes); Polaromonas naphthalenivorans CJ2 (2 genes); Acidovorax avenae subsp. citrulli AAC00-1 (2 genes); Delftia acidovorans SPH-1 (2 genes); Comamonas testosteroni KF-1 (2 genes); Variovorax paradoxus S110 (2 genes)
Most common sites: ACAGCCACAGATGG-(11)-ACCATAACAGATGG-(8)-CCATCTGTACCGAT-(11)-TTGATTGCCTCTGT, ACAGAGGCAATCAA-(11)-ATCGGTACAGATGG-(8)-CCATCTGTTATGGT-(11)-CCATCTGTGGCTGT, ACAGATACAGCCGA-(11)-ACCATAACAGATGC-(9)-ACGCCTGTTCCGGT-(11)-CGGGCTGTGGCTGT, ACAGCCACAGCCCG-(11)-ACCGGAACAGGCGT-(9)-GCATCTGTTATGGT-(11)-TCGGCTGTATCTGT, GCAGGCACAGGCGG-(11)-AGGAGAACAGTGCG-(9)-GCCTCTGTTATGGT-(11)-CTGTCTGTATCTGT, ACAGATACAGACAG-(11)-ACCATAACAGAGGC-(9)-CGCACTGTTCTCCT-(11)-CCGCCTGTGCCTGC

Regulated gene orthologs, most conserved first:
- Aave_3430 (Transcriptional regulator, GntR family): 6 of 6 genomes (Bpro_2661, Pnap_3431, Aave_3430, Daci_5367, CtesDRAFT_4867, Vapar_0983)
